Possible Homo sapiens genes, matched automatically to the figure's text: FER

Caption: Proposed model for OsNAC5 role in senescence and metal remobilization. The model is based on indirect evidence provided by several studies, especially on and, and shows only Fe remobilization, although a similar pathway is likely to be involved in Zn and other metals remobilization. (A) A signal is sensed by the cell, triggering the senescence-associated cellular components degradation, including chloroplasts, the main site of Fe concentration in the cell. (B) OsNAC5 transcription is up-regulated by the senescence downstream signaling pathway. (C) OsNAC5 protein is produced and triggers the up-regulation of OsNAS2 and OsYSL2 transcription (based on microarray data presented in the work performed by). The increased transcription observed is either directly or indirectly regulated by OsNAC5. (D) OsNAS2 protein increases intracellular NA concentration, which in turn chelates free Fe coming from chloroplast and other cellular components degradation. (E) The Fe–NA complex is transported across the plasma membrane of the senescent cell, and then transported into phloem by OsYSL2, which allows Fe–NA complex long distance translocation. It is important to point the possibility that Fe and NA are exported independently from the cell, interacting in the apoplast and then transported into the phloem by OsYSL2.
Paper: kNACking on heaven’s door: how important are NAC transcription factors for leaf senescence and Fe/Zn remobilization to seeds?. Felipe Klein Ricachenevsky, et al. Front Plant Sci. 2013;4:226. PMC3696727, F1
Pathway figure: Proposed model for OsNAC5 role in senescence and metal remobilization
